ubiquitin carboxyl-terminal hydrolase 48
KEGG ortholog K11858
Symbol: USP48
EC: 3.4.19.12

Diseases
- Deafness, autosomal dominant (H00604)

Functional classification
- KEGG Orthology (KO) > Brite Hierarchies > Protein families: metabolism > Peptidases and inhibitors
- KEGG Orthology (KO) > Brite Hierarchies > Protein families: genetic information processing > Ubiquitin system
- Enzymes > 3. Hydrolases > 3.4  Acting on peptide bonds (peptidases) > 3.4.19  Omega peptidases > 3.4.19.12  ubiquitinyl hydrolase 1
- Peptidases and inhibitors > Cysteine peptidases > Family C19: ubiquitin-specific protease family
- Ubiquitin system > Deubiquitinating enzyme (DUB) > Ubiquitin-specific proteases (UBPs) > UBP/USP

Genes in model organisms
- Homo sapiens (human): USP48
- Mus musculus (house mouse): Usp48
- Arabidopsis thaliana (thale cress): UBP26
- Rattus norvegicus (rat): Usp48
- Danio rerio (zebrafish): usp48
- Oryza sativa japonica (Japanese rice): 4331918

Cross-references
- GO: 0004843

References
- Tzimas C et al. Human ubiquitin specific protease 31 is a deubiquitinating enzyme implicated in activation of nuclear factor-kappaB. Cell Signal 18:83-92 (2006) doi:10.1016/j.cellsig.2005.03.017
